Organism: Pseudomonas aeruginosa PAO1
Location: Cytoplasmic Membrane
General function: heme transport, transport
Specific function: ATP binding, ATPase activity, heme-transporting ATPase activity

Gene Ontology:
Component: membrane
Function: ATP binding; ATPase activity; heme-transporting ATPase activity
Process: heme transport; transport

Protein: PhuV (phuV, PA4706); also called phuV